IRF2 (interferon regulatory factor 2)
Homo sapiens, TRRUST v2

Content: regulatory links found by sentence-based text mining and checked by hand

Activated targets (3):
- IFNB1 (interferon beta 1): PMID 8021262, 17073600
- CIITA (class II major histocompatibility complex transactivator): PMID 10557076, 10956389
- TAP1 (transporter 1, ATP binding cassette subfamily B member): PMID 15778351

Repressed targets (3):
- CXCR4 (C-X-C motif chemokine receptor 4): PMID 21447649
- DST (dystonin): PMID 15560761
- IFNGR1 (interferon gamma receptor 1): PMID 18281489

Targets, direction not stated (2):
- ERAP2 (endoplasmic reticulum aminopeptidase 2): PMID 15691326
- IL4 (interleukin 4): PMID 7930616
